A biochemical reaction

[Equation]
(R)-(Homo)2-citrate <=> cis-(Homo)2-aconitate + H2O

[Compounds]
* H2O (C00001, H2O)
* (R)-(Homo)2-citrate (C16583, C8H12O7)
* cis-(Homo)2-aconitate (C20581, C8H10O6)

[Substrate-product pairs]
* (R)-(Homo)2-citrate / cis-(Homo)2-aconitate (RC00498)

[Pathways]
* Methane metabolism (map00680)
* Metabolic pathways (map01100)
* Microbial metabolism in diverse environments (map01120)
* 2-Oxocarboxylic acid metabolism (map01210)

[Modules]
* 2-Oxocarboxylic acid chain extension, 2-oxoglutarate => 2-oxoadipate => 2-oxopimelate => 2-oxosuberate (M00608)

Name of this reaction: (R)-(homo)2-citrate hydro-lyase
KEGG reaction R10392

[Enzymes]
* methanogen homoaconitase (EC 4.2.1.114)

[Orthologs]
* methanogen homoaconitase large subunit (aksD, K16792)
* methanogen homoaconitase small subunit (aksE, K16793)

[Comment]
* the first step of two-step reaction (see R10391, R10392+R10393)

[References]
* Howell DM et al. Identification of enzymes homologous to isocitrate dehydrogenase that are involved in coenzyme B and leucine biosynthesis in methanoarchaea. J Bacteriol 182:5013-6 (2000) PMID:10940051
